Data on one enzyme class from the literature (BRENDA) (part 10 of 16)
Reaction and mechanism in Neurospora crassa: (alpha-D-glucopyranosyl-(1-4))n-alpha-D-glucopyranose + H2O = (alpha-D-glucopyranosyl-(1-4))n-1-alpha-D-glucopyranose + beta-D-glucopyranose (cleavage of alpha-1,4-linkages is preferred to cleavage of alpha-1,6-linkages) [Norouzian 2005]
Natural substrates and products in Neurospora crassa: starch + H2O -> beta-D-glucose + ? (the starch binding domain of glucoamylase plays an active role in hydrolyzing raw starch and supports the enzyme adsorption to the cell wall where local increase of enzyme concentration may result in enhanced glucose flow to the cell) [Norouzian 2005]; starch + H2O -> starch + beta-D-glucose (the enzyme is required for degradation of raw starch) [Norouzian 2005]
Substrates and products in Neurospora crassa: glycogen + H2O -> glucose + ? [Baracchini 1996]; maltose + H2O -> 2 glucose [Baracchini 1996]; starch + H2O -> beta-D-glucose + ? (the enzyme hydrolyzes alpha-1,4 glycosidic linkages in raw, sparsely soluble or soluble starches and related oligosaccharides with the inversion of the anomeric configuration to produce beta-glucose) [Norouzian 2005]; starch + H2O -> starch + beta-D-glucose [Norouzian 2005]; p-nitrophenyl-alpha-D-glucopyranoside + H2O -> p-nitrophenol + D-glucose [Kumar 2009]
Metals and ions in Neurospora crassa: Mn2+ (stimulates glucoamylase activity) [Baracchini 1996]; Ba2+ (stimulates activity) [Kumar 2009]; Ca2+ (stimulates activity) [Kumar 2009]; Co2+ (stimulates activity) [Kumar 2009]; Cu2+ (inhibitor and activator) [Kumar 2009]; Fe2+ (stimulates activity) [Kumar 2009]; Mg2+ (stimulates activity) [Kumar 2009]; Mn2+ (inhibitor and activator) [Kumar 2009]; Na+ (stimulates activity) [Kumar 2009]; Sn2+ (stimulates activity) [Kumar 2009]; Zn2+ (inhibitor and activator) [Kumar 2009]
Inhibitors (-) in Neurospora crassa: Cu2+ (inhibits maltase activity) [Baracchini 1996]; 1,2,7-trihydroxyindolizidine [Kumar 2009]; 1,7-dihydroxyindolizidine [Kumar 2009]; 1-deoxynojirimycin [Kumar 2009]; 2-Amino-2-ethyl-1,3-propanediol [Kumar 2009]; 2-epilentiginosine [Kumar 2009]; 4-chloromercuribenzoate [Kumar 2009]; Ag+ [Kumar 2009]; Al3+ [Kumar 2009]; alpha-cyclodextrin [Kumar 2009]; amino alcohols [Kumar 2009]; beta-cyclodextrin [Kumar 2009]; Ca2+ [Kumar 2009]; castanospermine [Kumar 2009]; Cd2+ [Kumar 2009]; Cu2+ [Kumar 2009]; EDTA [Kumar 2009]; Fe3+ [Kumar 2009]; gamma-cyclodextrin [Kumar 2009]; Guanidine-HCl [Kumar 2009]; Hg2+ [Kumar 2009]; iodoacetate [Kumar 2009]; lentiginosine [Kumar 2009]; maltitol [Kumar 2009]; Mn2+ [Kumar 2009]; N-bromosuccinimide [Kumar 2009]; Ni2+ [Kumar 2009]; Pb2+ [Kumar 2009]; trestatin [Kumar 2009]; Tris [Kumar 2009]; Urea [Kumar 2009]; Zn2+ [Kumar 2009]
Localisation in Neurospora crassa: extracellular [Baracchini 1996, Norouzian 2005]; cell wall (the enzyme is adsorbed to the cell wall) [Norouzian 2005]
Post-translational modification in Neurospora crassa: glycoprotein (contains 5.1% carbohydrate) [Baracchini 1996]; glycoprotein (O-glycosylation, 5.1% carbohydrate content) [Norouzian 2005]; glycoprotein (the enzyme contains 5.1% carbohydrate) [Norouzian 2005]; glycoprotein [Kumar 2009]
Subunits in Neurospora crassa: monomer (1 * 82000, SDS-PAGE) [Baracchini 1996]; the enzyme consists of a catalytic domain and a starch binding domain connected by an O-glycosylated peptide linker located at the N-terminus [Norouzian 2005]; fungal glucoamylases contain up to 7 subsites for substrate binding with highly varying affinity, the enzymes have two domains, namely a catalytic domain and a starch binding domain, the two domains are connected by an O-glycosylated polypeptide linker located at the N-terminus [Norouzian 2005]
Molecular weight in Neurospora crassa: 82000 Da (gel filtration) [Baracchini 1996]; 82000 Da (SDS-PAGE assumed) [Kumar 2009]
pH optimum in Neurospora crassa: 5 (maltase activity) [Baracchini 1996]; 5.4 (glucoamylase activity) [Baracchini 1996]; 5.4 (mutant strain) [Norouzian 2005]; 5.4 [Kumar 2009]
Temperature optimum in Neurospora crassa: 60 °C [Baracchini 1996, Kumar 2009]
pH stability in Neurospora crassa: 2-8 (stable up to 40 min) [Baracchini 1996]
Purification in Neurospora crassa: ammonium sulfate precipitation and gel filtration [Kumar 2009]
Application in Neurospora crassa: food industry (ethanol production, production of sugars) [Kumar 2009]
Natural substrates and products in Thermoanaerobacterium thermosaccharolyticum: starch + H2O -> beta-D-glucose + ? [Aleshin 2003]
Substrates and products in Thermoanaerobacterium thermosaccharolyticum: amylopectin + H2O -> D-glucose + ? (product: beta-glucose) [Specka 1991]; glycogen + H2O -> glucose + ? (product: beta-glucose) [Specka 1991]; maltodextrin + H2O -> beta-glucose + ? [Specka 1991]; maltose + H2O -> 2 glucose [Specka 1991]; enzyme can attack alpha-1,4-glycosidic linkages and alpha-1,6-glycosidic linkages. The velocity of oligosaccharide hydrolysis decreases with a decrease in size of substrate [Specka 1991]; maltose + H2O -> 2 D-glucose [Kumar 2009]; p-nitrophenyl-alpha-D-glucopyranoside + H2O -> p-nitrophenol + D-glucose [Kumar 2009]; starch + H2O -> D-glucose + ? [Kumar 2009]
Metals and ions in Thermoanaerobacterium thermosaccharolyticum: Ba2+ (stimulates activity) [Kumar 2009]; Ca2+ (stimulates activity) [Kumar 2009]; Co2+ (stimulates activity) [Kumar 2009]; Cu2+ (inhibitor and activator) [Kumar 2009]; Fe2+ (stimulates activity) [Kumar 2009]; Mg2+ (stimulates activity) [Kumar 2009]; Mn2+ (inhibitor and activator) [Kumar 2009]; Na+ (stimulates activity) [Kumar 2009]; Sn2+ (stimulates activity) [Kumar 2009]; Zn2+ (inhibitor and activator) [Kumar 2009]
Inhibitors (-) in Thermoanaerobacterium thermosaccharolyticum: beta-cyclodextrins (above 5 mM, slight inhibition) [Specka 1991]; Cu2+ [Specka 1991, Kumar 2009]; Pb2+ [Specka 1991, Kumar 2009]; Zn2+ [Specka 1991, Kumar 2009]; acarbose (strong inhibition) [Aleshin 2003]; 1,2,7-trihydroxyindolizidine [Kumar 2009]; 1,7-dihydroxyindolizidine [Kumar 2009]; 1-deoxynojirimycin [Kumar 2009]; 2-Amino-2-ethyl-1,3-propanediol [Kumar 2009]; 2-epilentiginosine [Kumar 2009]; 4-chloromercuribenzoate [Kumar 2009]; Ag+ [Kumar 2009]; Al3+ [Kumar 2009]; alpha-cyclodextrin [Kumar 2009]; amino alcohols [Kumar 2009]; beta-cyclodextrin [Kumar 2009]; Ca2+ [Kumar 2009]; castanospermine [Kumar 2009]; Cd2+ [Kumar 2009]; EDTA [Kumar 2009]; Fe3+ [Kumar 2009]; gamma-cyclodextrin [Kumar 2009]; Guanidine-HCl [Kumar 2009]; Hg2+ [Kumar 2009]; iodoacetate [Kumar 2009]; lentiginosine [Kumar 2009]; maltitol [Kumar 2009]; Mn2+ [Kumar 2009]; N-bromosuccinimide [Kumar 2009]; Ni2+ [Kumar 2009]; trestatin [Kumar 2009]; Tris [Kumar 2009]; Urea [Kumar 2009]
Ki in Thermoanaerobacterium thermosaccharolyticum: 0.000000001 mM for acarbose [Aleshin 2003]
KM in Thermoanaerobacterium thermosaccharolyticum: 20 mM for maltose [Specka 1991]; for starch (value is about 18 mg/ml) [Kumar 2009]; 5.01 mM for maltose [Kumar 2009]
Specific activity in Thermoanaerobacterium thermosaccharolyticum: 54.4 µmol/min/mg [Specka 1991]
Subunits in Thermoanaerobacterium thermosaccharolyticum: monomer (1 * 75000, SDS-PAGE) [Specka 1991]
Molecular weight in Thermoanaerobacterium thermosaccharolyticum: 75000 Da (sucrose density gradient centrifugation) [Specka 1991]; 75000 Da (gel filtration) [Aleshin 2003]; 75000 Da (SDS-PAGE, assumed) [Kumar 2009]; 77000 Da (SDS-PAGE, assumed) [Kumar 2009]
pH optimum in Thermoanaerobacterium thermosaccharolyticum: 5 [Specka 1991, Kumar 2009]; 4.5 [Kumar 2009]
Temperature optimum in Thermoanaerobacterium thermosaccharolyticum: 70 °C [Specka 1991, Kumar 2009]; 60 °C [Kumar 2009]
Temperature range in Thermoanaerobacterium thermosaccharolyticum: 50-75 °C (50°C: about 40% of maximal activity, 75°C: about 25% of maximal activity) [Specka 1991]
pI in Thermoanaerobacterium thermosaccharolyticum: 4.9-5.6 [Kumar 2009]
Crystal structure in Thermoanaerobacterium thermosaccharolyticum: tGA crystals are grown at 24°C by the hanging-drop vapor diffusion method, 0.002 ml of a 14 mg/ml tGA solution in 20 mM Tris-HCl, pH 7.5, are mixed with the same volume of reservoier solution containing 14-16% polyethylene glycol 3350, 100 mm Tris-HCl, pH 8.0 and 200 mM Li2SO4, crystals of native tGA and tGA complexed with acarbose diffract to 2.2 A and 2.1 A resolution, respectively [Aleshin 2003]
Purification in Thermoanaerobacterium thermosaccharolyticum: affinity chromatography [Kumar 2009]; ultracentrifugation, anion exchange, gel permeation [Kumar 2009]
Application in Thermoanaerobacterium thermosaccharolyticum: food industry (ethanol production, production of sugars) [Kumar 2009]
Substrates and products in Monascus sp. (in: Fungi): starch + H2O -> glucose + ? (soluble) [Yasuda 1989]; p-nitrophenyl-alpha-D-glucopyranoside + H2O -> p-nitrophenol + D-glucose [Kumar 2009]
Metals and ions in Monascus sp. (in: Fungi): Ba2+ (stimulates activity) [Kumar 2009]; Ca2+ (stimulates activity) [Kumar 2009]; Co2+ (stimulates activity) [Kumar 2009]; Cu2+ (inhibitor and activator) [Kumar 2009]; Fe2+ (stimulates activity) [Kumar 2009]; Mg2+ (stimulates activity) [Kumar 2009]; Mn2+ (inhibitor and activator) [Kumar 2009]; Na+ (stimulates activity) [Kumar 2009]; Sn2+ (stimulates activity) [Kumar 2009]; Zn2+ (inhibitor and activator) [Kumar 2009]
Inhibitors (-) in Monascus sp. (in: Fungi): Ag+ (1 mM AgNO3, 76-86% inhibition) [Yasuda 1989]; Ca2+ (1 mM, 15-16% inhibition) [Yasuda 1989]; Cd2+ (1 mM, 17-18% inhibition) [Yasuda 1989]; KMnO4 (1 mM, 40-43% inhibition) [Yasuda 1989]; 1,2,7-trihydroxyindolizidine [Kumar 2009]; 1,7-dihydroxyindolizidine [Kumar 2009]; 1-deoxynojirimycin [Kumar 2009]; 2-Amino-2-ethyl-1,3-propanediol [Kumar 2009]; 2-epilentiginosine [Kumar 2009]; 4-chloromercuribenzoate [Kumar 2009]; Ag+ [Kumar 2009]; Al3+ [Kumar 2009]; alpha-cyclodextrin [Kumar 2009]; amino alcohols [Kumar 2009]; beta-cyclodextrin [Kumar 2009]; Ca2+ [Kumar 2009]; castanospermine [Kumar 2009]; Cd2+ [Kumar 2009]; Cu2+ [Kumar 2009]; EDTA [Kumar 2009]; Fe3+ [Kumar 2009]; gamma-cyclodextrin [Kumar 2009]; Guanidine-HCl [Kumar 2009]; Hg2+ [Kumar 2009]; iodoacetate [Kumar 2009]; lentiginosine [Kumar 2009]; maltitol [Kumar 2009]; Mn2+ [Kumar 2009]; N-bromosuccinimide [Kumar 2009]; Ni2+ [Kumar 2009]; Pb2+ [Kumar 2009]; trestatin [Kumar 2009]; Tris [Kumar 2009]; Urea [Kumar 2009]; Zn2+ [Kumar 2009]
Specific activity in Monascus sp. (in: Fungi): 51.4 µmol/min/mg [Yasuda 1989]
Post-translational modification in Monascus sp. (in: Fungi): glycoprotein (enzyme form GA-I contains 13.5% carbohydrate, enzyme form GA-II contains 9.4% carbohydrate) [Yasuda 1989]; glycoprotein [Kumar 2009]
Subunits in Monascus sp. (in: Fungi): monomer (1 * 54000, enzyme form GA-II, SDS-PAGE) [Yasuda 1989]; monomer (1 * 53000, enzyme form GA-I, SDS-PAGE) [Yasuda 1989]
Molecular weight in Monascus sp. (in: Fungi): 51000 Da (enzyme form GA-II, gel filtration) [Yasuda 1989]; 52000 Da (enzyme form GA-I, gel filtration) [Yasuda 1989]; 53000 Da (1 * 53000, enzyme form GA-I, SDS-PAGE) [Yasuda 1989]; 54000 Da (1 * 54000, enzyme form GA-II, SDS-PAGE) [Yasuda 1989]; values about 53000 and 54000 [Kumar 2009]
pH optimum in Monascus sp. (in: Fungi): 4.5 (enzyme form GA-I) [Yasuda 1989]; 4.8 (enzyme form GA-II) [Yasuda 1989]
pH range in Monascus sp. (in: Fungi): 4.5-4.8 [Kumar 2009]
Temperature optimum in Monascus sp. (in: Fungi): 55 °C (hydrolysis of soluble starch, enzyme form GA-I and GA-II) [Yasuda 1989]
pH stability in Monascus sp. (in: Fungi): 3.6-6.5 (50°C, 10 min, enzyme form GA-I is stable) [Yasuda 1989]; 4.5-7 (50°C, 10 min, enzyme form GA-II is stable) [Yasuda 1989]
Thermal stability in Monascus sp. (in: Fungi): 30 °C (10 min, enzyme form GA-II is stable up to) [Yasuda 1989]; 40 °C (10 min, enzyme form GA-I is stable up to) [Yasuda 1989]
Purification in Monascus sp. (in: Fungi): two enzyme forms: GA-I and GA-II [Yasuda 1989]; ammonium sulfate precipitation, gel filtration and ion exchange [Kumar 2009]
Application in Monascus sp. (in: Fungi): food industry (ethanol production, production of sugars) [Kumar 2009]
Substrates and products in Aspergillus fumigatus: alpha-cyclodextrin + H2O -> glucose + ? (no activity) [Brandani da Silva 1998]; amylopectin + H2O -> D-glucose + ? (85% of activity with starch) [Brandani da Silva 1998]; amylose + H2O -> glucose + ? (93% of the activity with starch) [Brandani da Silva 1998]; glycogen + H2O -> glucose + ? (82% of the activity with starch) [Brandani da Silva 1998]; isomaltose + H2O -> glucose (10% of the activity with starch) [Brandani da Silva 1998]; maltose + H2O -> 2 glucose (40% of the activity with starch) [Brandani da Silva 1998]; maltotriose + H2O -> maltose + glucose (46% of the activity with starch) [Brandani da Silva 1998]; pullulan + H2O -> ? (52% of the activity with starch) [Brandani da Silva 1998]; starch + H2O -> glucose + ? (soluble) [Brandani da Silva 1998]; p-nitrophenyl-alpha-D-glucopyranoside + H2O -> p-nitrophenol + D-glucose [Kumar 2009]; starch + H2O -> D-glucose + ? [Kumar 2009]
Metals and ions in Aspergillus fumigatus: Ba2+ (stimulates activity) [Kumar 2009]; Ca2+ (stimulates activity) [Kumar 2009]; Co2+ (stimulates activity) [Kumar 2009]; Cu2+ (inhibitor and activator) [Kumar 2009]; Fe2+ (stimulates activity) [Kumar 2009]; Mg2+ (stimulates activity) [Kumar 2009]; Mn2+ (inhibitor and activator) [Kumar 2009]; Na+ (stimulates activity) [Kumar 2009]; Sn2+ (stimulates activity) [Kumar 2009]; Zn2+ (inhibitor and activator) [Kumar 2009]
Inhibitors (-) in Aspergillus fumigatus: Hg2+ (10 mM, strong inhibition) [Brandani da Silva 1998]; remarkable insensitivity of the enzyme to end product inhibition [Brandani da Silva 1998]; 1,2,7-trihydroxyindolizidine [Kumar 2009]; 1,7-dihydroxyindolizidine [Kumar 2009]; 1-deoxynojirimycin [Kumar 2009]; 2-Amino-2-ethyl-1,3-propanediol [Kumar 2009]; 2-epilentiginosine [Kumar 2009]; 4-chloromercuribenzoate [Kumar 2009]; Ag+ [Kumar 2009]; Al3+ [Kumar 2009]; alpha-cyclodextrin [Kumar 2009]; amino alcohols [Kumar 2009]; beta-cyclodextrin [Kumar 2009]; Ca2+ [Kumar 2009]; castanospermine [Kumar 2009]; Cd2+ [Kumar 2009]; Cu2+ [Kumar 2009]; EDTA [Kumar 2009]; Fe3+ [Kumar 2009]; gamma-cyclodextrin [Kumar 2009]; Guanidine-HCl [Kumar 2009]; Hg2+ [Kumar 2009]; iodoacetate [Kumar 2009]; lentiginosine [Kumar 2009]; maltitol [Kumar 2009]; Mn2+ [Kumar 2009]; N-bromosuccinimide [Kumar 2009]; Ni2+ [Kumar 2009]; Pb2+ [Kumar 2009]; trestatin [Kumar 2009]; Tris [Kumar 2009]; Urea [Kumar 2009]; Zn2+ [Kumar 2009]
KM in Aspergillus fumigatus: for starch (value is 0.1 mg/ml) [Kumar 2009]
Specific activity in Aspergillus fumigatus: 150 µmol/min/mg [Brandani da Silva 1998]
Post-translational modification in Aspergillus fumigatus: glycoprotein (contains 23% carbohydrate) [Brandani da Silva 1998]; glycoprotein [Kumar 2009]
Subunits in Aspergillus fumigatus: monomer (1 * 42000, SDS-PAGE) [Brandani da Silva 1998]
Molecular weight in Aspergillus fumigatus: 42000 Da (gel filtration) [Brandani da Silva 1998]; 42000 Da (SDS-PAGE, assumed) [Kumar 2009]
pH optimum in Aspergillus fumigatus: 4-4.5 [Brandani da Silva 1998]; 4.5-5.5 [Brandani da Silva 1998]
pH range in Aspergillus fumigatus: 4.5-5.5 [Kumar 2009]
Temperature optimum in Aspergillus fumigatus: 65 °C [Brandani da Silva 1998, Kumar 2009]
pH stability in Aspergillus fumigatus: 3-7 (40°C, 2 days, stable) [Brandani da Silva 1998]
Thermal stability in Aspergillus fumigatus: 70 °C (half-life in absence of starch: 15 min. Half-life in presene of 3% w/v starch or sorbitol: 50 min. Half-life in presence of 10% sorbitol: 40 min. Half-life in presence of 30% sorbitol: 65 min) [Brandani da Silva 1998]
Purification in Aspergillus fumigatus: ammonium sulfate precipitation, ion exchange [Kumar 2009]
Application in Aspergillus fumigatus: food industry (ethanol production, production of sugars) [Kumar 2009]
Natural substrates and products in Humicola sp.: starch + H2O -> D-glucose + ? [Riaz 2007]
Substrates and products in Humicola sp.: soluble starch + H2O -> beta-D-glucose + ? [Riaz 2007]; soluble starch + H2O -> beta-D-glucose + soluble starch [Riaz 2007]; starch + H2O -> D-glucose + ? (soluble starch) [Riaz 2007]; p-nitrophenyl-alpha-D-glucopyranoside + H2O -> p-nitrophenol + D-glucose [Kumar 2009]; starch + H2O -> D-glucose + ? [Kumar 2009]
Metals and ions in Humicola sp.: Ba2+ (stimulates activity) [Kumar 2009]; Ca2+ (stimulates activity) [Kumar 2009]; Co2+ (stimulates activity) [Kumar 2009]; Cu2+ (inhibitor and activator) [Kumar 2009]; Fe2+ (stimulates activity) [Kumar 2009]; Mg2+ (stimulates activity) [Kumar 2009]; Mn2+ (inhibitor and activator) [Kumar 2009]; Na+ (stimulates activity) [Kumar 2009]; Sn2+ (stimulates activity) [Kumar 2009]; Zn2+ (inhibitor and activator) [Kumar 2009]
Inhibitors (-) in Humicola sp.: 1,2,7-trihydroxyindolizidine [Kumar 2009]; 1,7-dihydroxyindolizidine [Kumar 2009]; 1-deoxynojirimycin [Kumar 2009]; 2-Amino-2-ethyl-1,3-propanediol [Kumar 2009]; 2-epilentiginosine [Kumar 2009]; 4-chloromercuribenzoate [Kumar 2009]; Ag+ [Kumar 2009]; Al3+ [Kumar 2009]; alpha-cyclodextrin [Kumar 2009]; amino alcohols [Kumar 2009]; beta-cyclodextrin [Kumar 2009]; Ca2+ [Kumar 2009]; castanospermine [Kumar 2009]; Cd2+ [Kumar 2009]; Cu2+ [Kumar 2009]; EDTA [Kumar 2009]; Fe3+ [Kumar 2009]; gamma-cyclodextrin [Kumar 2009]; Guanidine-HCl [Kumar 2009]; Hg2+ [Kumar 2009]; iodoacetate [Kumar 2009]; lentiginosine [Kumar 2009]; maltitol [Kumar 2009]; Mn2+ [Kumar 2009]; N-bromosuccinimide [Kumar 2009]; Ni2+ [Kumar 2009]; Pb2+ [Kumar 2009]; trestatin [Kumar 2009]; Tris [Kumar 2009]; Urea [Kumar 2009]; Zn2+ [Kumar 2009]
KM in Humicola sp.: kinetics and thermodynamics [Riaz 2007]; 0.26 mM for soluble starch (pH 4.7, 55°C) [Riaz 2007]; for starch (value between 0.14 and 0.26 mg/ml) [Kumar 2009]
kcat in Humicola sp.: 69 s-1 for soluble starch (pH 4.7, 55°C) [Riaz 2007]
Specific activity in Humicola sp.: 10.44 µmol/min/mg (cell culture) [Riaz 2007]; 406.9 µmol/min/mg (purified native enzyme) [Riaz 2007]
Localisation in Humicola sp.: extracellular [Riaz 2007]
Source tissue in Humicola sp.: cell culture (submerged growth condition) [Riaz 2007]
Post-translational modification in Humicola sp.: glycoprotein [Kumar 2009]
Subunits in Humicola sp.: monomer (1 * 72800, SDS-PAGE) [Riaz 2007]
Molecular weight in Humicola sp.: 72800 Da (gel filtration) [Riaz 2007]; values of 74000, 63000 and 72800 [Kumar 2009]
pH optimum in Humicola sp.: 4.7 [Riaz 2007]; 4.7-6 [Kumar 2009]
pH range in Humicola sp.: 3.5-5.9 [Riaz 2007]
Temperature optimum in Humicola sp.: 55 °C [Riaz 2007]
Temperature range in Humicola sp.: 55-60 °C [Kumar 2009]
pH stability in Humicola sp.: 3.5-5.9 (purified native extracellular enzyme, stable) [Riaz 2007]
Cloning in Humicola sp.: introduction of extra copies of gene encoding for Humicola glucoamlyase into the genome of Humicola strains [Kumar 2009]
Purification in Humicola sp.: native extracellular enzyme 39fold to homogeneity by ammonium sulfate precipitation, anion exchange chromatography, and hydrophobic interaction chromatography [Riaz 2007]; ultrafiltration and gel filtration, anion exchange hydrophobic interaction chromatography [Kumar 2009]
Application in Humicola sp.: food industry (ethanol production, production of sugars) [Kumar 2009]
Substrates and products in Endomycopsis fibuligera: glycogen + H2O -> glucose + ? [Sukhumavasi 1975]; p-nitrophenyl-alpha-D-glucopyranoside + H2O -> p-nitrophenol + D-glucose [Kumar 2009]; starch + H2O -> D-glucose + ? [Kumar 2009]
Metals and ions in Endomycopsis fibuligera: Ba2+ (stimulates activity) [Kumar 2009]; Ca2+ (stimulates activity) [Kumar 2009]; Co2+ (stimulates activity) [Kumar 2009]; Cu2+ (inhibitor and activator) [Kumar 2009]; Fe2+ (stimulates activity) [Kumar 2009]; Mg2+ (stimulates activity) [Kumar 2009]; Mn2+ (inhibitor and activator) [Kumar 2009]; Na+ (stimulates activity) [Kumar 2009]; Sn2+ (stimulates activity) [Kumar 2009]; Zn2+ (inhibitor and activator) [Kumar 2009]
Inhibitors (-) in Endomycopsis fibuligera: amylase inhibitor from Streptomyces sp. [Ueda 1983]; 1,2,7-trihydroxyindolizidine [Kumar 2009]; 1,7-dihydroxyindolizidine [Kumar 2009]; 1-deoxynojirimycin [Kumar 2009]; 2-Amino-2-ethyl-1,3-propanediol [Kumar 2009]; 2-epilentiginosine [Kumar 2009]; 4-chloromercuribenzoate [Kumar 2009]; Ag+ [Kumar 2009]; Al3+ [Kumar 2009]; alpha-cyclodextrin [Kumar 2009]; amino alcohols [Kumar 2009]; beta-cyclodextrin [Kumar 2009]; Ca2+ [Kumar 2009]; castanospermine [Kumar 2009]; Cd2+ [Kumar 2009]; Cu2+ [Kumar 2009]; EDTA [Kumar 2009]; Fe3+ [Kumar 2009]; gamma-cyclodextrin [Kumar 2009]; Guanidine-HCl [Kumar 2009]; Hg2+ [Kumar 2009]; iodoacetate [Kumar 2009]; lentiginosine [Kumar 2009]; maltitol [Kumar 2009]; Mn2+ [Kumar 2009]; N-bromosuccinimide [Kumar 2009]; Ni2+ [Kumar 2009]; Pb2+ [Kumar 2009]; trestatin [Kumar 2009]; Tris [Kumar 2009]; Urea [Kumar 2009]; Zn2+ [Kumar 2009]
KM in Endomycopsis fibuligera: for starch (value is 20 mg/ml) [Kumar 2009]
Specific activity in Endomycopsis fibuligera: 38 µmol/min/mg [Sukhumavasi 1975]
Localisation in Endomycopsis fibuligera: extracellular [Ueda 1983, Sukhumavasi 1975]
Source tissue in Endomycopsis fibuligera: seed coat [Sukhumavasi 1975]
Post-translational modification in Endomycopsis fibuligera: glycoprotein [Kumar 2009]
Molecular weight in Endomycopsis fibuligera: 58000 Da (gel filtration) [Sukhumavasi 1975]; 40000 Da (SDS-PAGE, assumed) [Kumar 2009]
pH optimum in Endomycopsis fibuligera: 4.5 (hydrolysis of raw starch) [Ueda 1983]; 5.5 (boiled soluble starch) [Ueda 1983]; 5.5 [Sukhumavasi 1975]; 4.8 [Kumar 2009]
pH range in Endomycopsis fibuligera: 4-7 (pH 4.0: about 15% of maximal activity, pH 7.0: about 25% of maximal activity) [Sukhumavasi 1975]
Temperature optimum in Endomycopsis fibuligera: 60 °C [Sukhumavasi 1975]; 40 °C [Kumar 2009]
Temperature range in Endomycopsis fibuligera: 30-70 °C (30°C: about 70% of maximal activity, 70°C: about 15% of maximal activity) [Sukhumavasi 1975]
pH stability in Endomycopsis fibuligera: 4-9 (40°C, 30 min, stable) [Sukhumavasi 1975]
Thermal stability in Endomycopsis fibuligera: 50 °C (pH 5.5, 30 min, stable) [Sukhumavasi 1975]; 80 °C (complete loss of activity) [Sukhumavasi 1975]
Storage in Endomycopsis fibuligera: 4°C, stable for 1 month [Sukhumavasi 1975]
Purification in Endomycopsis fibuligera: ultrafiltration, anion exchange, gel filtration [Kumar 2009]
Application in Endomycopsis fibuligera: food industry (ethanol production, production of sugars) [Kumar 2009]
Substrates and products in Curvularia lunata: the glucoamylase also shows steroidal saponin-rhamnosidase activity, EC 3.2.1.40, being able to hydrolyze the terminal rhamnosyl of steroidal saponins and the sugar chain at the C-3 position of spirostanosides, the enzyme also hydrolyzed the terminal rhamnosyl residues of the sugar chain at the C-3 position while retaining the glucosyl residues at the C-26 position of furostanosides, substrate specificity, overview [Feng 2007]; starch + H2O -> ? (soluble starch) [Feng 2007]; p-nitrophenyl-alpha-D-glucopyranoside + H2O -> p-nitrophenol + D-glucose [Kumar 2009]
Metals and ions in Curvularia lunata: Ba2+ (stimulates activity) [Kumar 2009]; Ca2+ (stimulates activity) [Kumar 2009]; Co2+ (stimulates activity) [Kumar 2009]; Cu2+ (inhibitor and activator) [Kumar 2009]; Fe2+ (stimulates activity) [Kumar 2009]; Mg2+ (stimulates activity) [Kumar 2009]; Mn2+ (inhibitor and activator) [Kumar 2009]; Na+ (stimulates activity) [Kumar 2009]; Sn2+ (stimulates activity) [Kumar 2009]; Zn2+ (inhibitor and activator) [Kumar 2009]
Inhibitors (-) in Curvularia lunata: 1,2,7-trihydroxyindolizidine [Kumar 2009]; 1,7-dihydroxyindolizidine [Kumar 2009]; 1-deoxynojirimycin [Kumar 2009]; 2-Amino-2-ethyl-1,3-propanediol [Kumar 2009]; 2-epilentiginosine [Kumar 2009]; 4-chloromercuribenzoate [Kumar 2009]; Ag+ [Kumar 2009]; Al3+ [Kumar 2009]; alpha-cyclodextrin [Kumar 2009]; amino alcohols [Kumar 2009]; beta-cyclodextrin [Kumar 2009]; Ca2+ [Kumar 2009]; castanospermine [Kumar 2009]; Cd2+ [Kumar 2009]; Cu2+ [Kumar 2009]; EDTA [Kumar 2009]; Fe3+ [Kumar 2009]; gamma-cyclodextrin [Kumar 2009]; Guanidine-HCl [Kumar 2009]; Hg2+ [Kumar 2009]; iodoacetate [Kumar 2009]; lentiginosine [Kumar 2009]; maltitol [Kumar 2009]; Mn2+ [Kumar 2009]; N-bromosuccinimide [Kumar 2009]; Ni2+ [Kumar 2009]; Pb2+ [Kumar 2009]; trestatin [Kumar 2009]; Tris [Kumar 2009]; Urea [Kumar 2009]; Zn2+ [Kumar 2009]
Specific activity in Curvularia lunata: 2.54 µmol/min/mg (culture supernatant, substrate starch) [Feng 2007]; 19.73 µmol/min/mg (purified enzyme, substrate starch) [Feng 2007]
Subunits in Curvularia lunata: x * 66000, SDS-PAGE [Feng 2007]; enzyme amino acid sequence analysis by MALDI-TOF mass spectrometry [Feng 2007]
Molecular weight in Curvularia lunata: 66000 Da (x * 66000, SDS-PAGE) [Feng 2007]; 66000 Da (SDS-PAGE, assumed) [Kumar 2009]
pH optimum in Curvularia lunata: 4 [Feng 2007, Kumar 2009]
pH range in Curvularia lunata: 3-8 [Feng 2007]
Temperature optimum in Curvularia lunata: 50 °C [Feng 2007, Kumar 2009]
Temperature range in Curvularia lunata: 20-70 °C [Feng 2007]
pH stability in Curvularia lunata: 3 (purified enzyme, 60% remaining activity) [Feng 2007]; 4-7 (purified enzyme, 90% of maximal activity within this range) [Feng 2007]
Thermal stability in Curvularia lunata: 20 °C (purified enzyme, 30-40% remaining activity) [Feng 2007]; 30 °C (purified enzyme, stable) [Feng 2007]; 30-40 °C (purified enzyme, 80% of maximal activity within this range) [Feng 2007]; 50 °C (purified enzyme, 70% remaining activity) [Feng 2007]; 70 °C (purified enzyme, 30-40% remaining activity) [Feng 2007]
Purification in Curvularia lunata: native enzyme 5.0fold by ammonium sulfate fractionation, gel filtration, and cation and anion exchange chromatography to homogeneity [Feng 2007]; ammonium sulfate precipitation, gel filtration and ion exchange [Kumar 2009]
Application in Curvularia lunata: synthesis (the enzyme is industrially an important biocatalyst that decomposes starch into glucose by tearing-off alpha-1,4-linked glucose residue from the non-reduced end of the polysaccharide chain) [Feng 2007]; food industry (ethanol production, production of sugars) [Kumar 2009]
Reaction and mechanism in Arthrobotrys amerospora: (alpha-D-glucopyranosyl-(1-4))n-alpha-D-glucopyranose + H2O = (alpha-D-glucopyranosyl-(1-4))n-1-alpha-D-glucopyranose + beta-D-glucopyranose (cleavage of alpha-1,4-linkages is preferred to cleavage of alpha-1,6-linkages) [Norouzian 2005]
Natural substrates and products in Arthrobotrys amerospora: starch + H2O -> beta-D-glucose + ? (the starch binding domain of glucoamylase plays an active role in hydrolyzing raw starch and supports the enzyme adsorption to the cell wall where local increase of enzyme concentration may result in enhanced glucose flow to the cell) [Norouzian 2005]; starch + H2O -> starch + beta-D-glucose (the enzyme is required for degradation of raw starch) [Norouzian 2005]
Substrates and products in Arthrobotrys amerospora: starch + H2O -> beta-D-glucose + ? (the enzyme hydrolyzes alpha-1,4 glycosidic linkages in raw, sparsely soluble or soluble starches and related oligosaccharides with the inversion of the anomeric configuration to produce beta-glucose) [Norouzian 2005]; starch + H2O -> starch + beta-D-glucose (the enzyme contains 7 subsites for substrate binding, subsite affinities) [Norouzian 2005]; p-nitrophenyl-alpha-D-glucopyranoside + H2O -> p-nitrophenol + D-glucose [Kumar 2009]
Metals and ions in Arthrobotrys amerospora: Ba2+ (stimulates activity) [Kumar 2009]; Ca2+ (stimulates activity) [Kumar 2009]; Co2+ (stimulates activity) [Kumar 2009]; Cu2+ (inhibitor and activator) [Kumar 2009]; Fe2+ (stimulates activity) [Kumar 2009]; Mg2+ (stimulates activity) [Kumar 2009]; Mn2+ (inhibitor and activator) [Kumar 2009]; Na+ (stimulates activity) [Kumar 2009]; Sn2+ (stimulates activity) [Kumar 2009]; Zn2+ (inhibitor and activator) [Kumar 2009]
Inhibitors (-) in Arthrobotrys amerospora: 1,2,7-trihydroxyindolizidine [Kumar 2009]; 1,7-dihydroxyindolizidine [Kumar 2009]; 1-deoxynojirimycin [Kumar 2009]; 2-Amino-2-ethyl-1,3-propanediol [Kumar 2009]; 2-epilentiginosine [Kumar 2009]; 4-chloromercuribenzoate [Kumar 2009]; Ag+ [Kumar 2009]; Al3+ [Kumar 2009]; alpha-cyclodextrin [Kumar 2009]; amino alcohols [Kumar 2009]; beta-cyclodextrin [Kumar 2009]; Ca2+ [Kumar 2009]; castanospermine [Kumar 2009]; Cd2+ [Kumar 2009]; Cu2+ [Kumar 2009]; EDTA [Kumar 2009]; Fe3+ [Kumar 2009]; gamma-cyclodextrin [Kumar 2009]; Guanidine-HCl [Kumar 2009]; Hg2+ [Kumar 2009]; iodoacetate [Kumar 2009]; lentiginosine [Kumar 2009]; maltitol [Kumar 2009]; Mn2+ [Kumar 2009]; N-bromosuccinimide [Kumar 2009]; Ni2+ [Kumar 2009]; Pb2+ [Kumar 2009]; trestatin [Kumar 2009]; Tris [Kumar 2009]; Urea [Kumar 2009]; Zn2+ [Kumar 2009]
Localisation in Arthrobotrys amerospora: cell wall (the enzyme is adsorbed to the cell wall) [Norouzian 2005]; extracellular [Norouzian 2005]
Post-translational modification in Arthrobotrys amerospora: glycoprotein [Norouzian 2005]; glycoprotein (O-glycosylation) [Norouzian 2005]
Subunits in Arthrobotrys amerospora: the enzyme consists of a catalytic domain and a starch binding domain connected by an O-glycosylated peptide linker located at the N-terminus, the enzyme contains 7 subsites for substrate binding [Norouzian 2005]; fungal glucoamylases contain up to 7 subsites for substrate binding with highly varying affinity, the enzymes have two domains, namely a catalytic domain and a starch binding domain, the two domains are connected by an O-glycosylated polypeptide linker located at the N-terminus [Norouzian 2005]
Molecular weight in Arthrobotrys amerospora: values about 44700, 71000, 74500 [Kumar 2009]
pH optimum in Arthrobotrys amerospora: 6 [Norouzian 2005]; 5.6 [Kumar 2009]
Temperature optimum in Arthrobotrys amerospora: 55 °C [Norouzian 2005, Kumar 2009]
Purification in Arthrobotrys amerospora: ion exchange and gel filtration [Kumar 2009]
Application in Arthrobotrys amerospora: food industry (ethanol production, production of sugars) [Kumar 2009]

Enzyme: EC 3.2.1.3: glucan 1,4-alpha-glucosidase.
Protein in Neurospora crassa: hyperproducer exo-1 mutant strain [Baracchini 1996]; studied in [Norouzian 2005, Kumar 2009]
Names used in Neurospora crassa: amyloglucosidase [Norouzian 2005]; GA [Norouzian 2005]; gamma-amylase [Norouzian 2005]; glucoamylase [Norouzian 2005, Kumar 2009]
Protein in Thermoanaerobacterium thermosaccharolyticum: studied in [Specka 1991, Kumar 2009]; ga1 (O85672) [Aleshin 2003]
Names used in Thermoanaerobacterium thermosaccharolyticum: tGA [Aleshin 2003]; glucoamylase [Kumar 2009]
Protein in Monascus sp. (in: Fungi): No. 3403 [Yasuda 1989]; studied in [Kumar 2009]
Names used in Monascus sp. (in: Fungi): glucoamylase [Kumar 2009]
Protein in Aspergillus fumigatus: studied in [Brandani da Silva 1998, Kumar 2009]
Names used in Aspergillus fumigatus: glucoamylase [Kumar 2009]
Protein in Humicola sp.: studied in [Riaz 2007, Kumar 2009]
Names used in Humicola sp.: glucoamylase [Riaz 2007, Kumar 2009]
Protein in Endomycopsis fibuligera: studied in [Ueda 1983, Sukhumavasi 1975, Kumar 2009]
Names used in Endomycopsis fibuligera: glucoamylase [Kumar 2009]
Protein in Curvularia lunata: studied in [Feng 2007, Kumar 2009]
Names used in Curvularia lunata: 1,4-alpha-D-glucan glucohydrolase [Feng 2007]; glucoamylase [Feng 2007, Kumar 2009]
Protein in Arthrobotrys amerospora: studied in [Norouzian 2005, Kumar 2009]
Names used in Arthrobotrys amerospora: amyloglucosidase [Norouzian 2005]; GA [Norouzian 2005]; gamma-amylase [Norouzian 2005]; glucoamylase [Norouzian 2005, Kumar 2009]

References:
[Yasuda 1989] Yasuda, M.; Kuwae, M.; Matsushita, H. Purification and properties of two forms of glucoamylase from Monascus sp. No. 3403 (1989), Agric. Biol. Chem., 53, 247-249.
[Ueda 1983] Ueda, S.; Saha, B.C. Behaviour of Endomycopsis fibuligera glucoamylase towards raw starch (1983), Enzyme Microb. Technol., 5, 196-198.
[Sukhumavasi 1975] Sukhumavasi, J.; Kato, K.; Harada, T. Glucoamylase of a strain of Endomycopsis fibuligera isolated from mould bran (Look Pang) of Thailand (1975), J. Ferment. Technol., 53, 559-565.
[Baracchini 1996] Baracchini, L.; Spinelli, B.; de Lourdes Polizeli, T.M.; Terenzi, H.F.; Jorge, J.A. Biochemical characterization of glucoamylase from the hyperproducer exo-1 mutant strain of Neurospora crassa (1996), FEMS Microbiol. Lett., 138, 173-177.
[Brandani da Silva 1998] Brandani da Silva, W.; Peralta, R.M. Purification and characterization of a thermostable glucoamylase from Aspergillus fumigatus (1998), Can. J. Microbiol., 44, 493-497.
[Specka 1991] Specka, U.; Mayer, F.; Antranikian, G. Purification and properties of a thermoactive glucoamylase from Clostridium thermosacharolyticum (1991), Appl. Environ. Microbiol., 57, 2317-2323.
[Aleshin 2003] Aleshin, A.E.; Feng, P.H.; Honzatko, R.B.; Reilly, P.J. Crystal structure and evolution of a prokaryotic glucoamylase (2003), J. Mol. Biol., 327, 61-73.
[Norouzian 2005] Norouzian, D.; Akbarzadeh, A.; Scharer, J.M.; Moo Young, M. Fungal glucoamylases (2005), Biotechnol. Adv., 24, 80-85.
[Feng 2007] Feng, B.; Hu, W.; Ma, B.P.; Wang, Y.Z.; Huang, H.Z.; Wang, S.Q.; Qian, X.H. Purification, characterization, and substrate specificity of a glucoamylase with steroidal saponin-rhamnosidase activity from Curvularia lunata (2007), Appl. Microbiol. Biotechnol., 76, 1329-1338.
[Riaz 2007] Riaz, M.; Perveen, R.; Javed, M.R.; Nadeem, H.; Rashid, M.H. Kinetic and thermodynamic properties of novel glucoamylase from Humicola sp. (2007), Enzyme Microb. Technol., 41, 558-564.
[Kumar 2009] Kumar, P.; Satyanarayana, T. Microbial glucoamylases: characteristics and applications (2009), Crit. Rev. Biotechnol., 29, 225-255.